A compound

[Properties]
Formula: C15H20N2O4S
Exact mass: 324.1144
Mol weight: 324.3953

This compound is HMR1556.
KEGG compound C13778

[Cross-references]
PubChem: 854023
ChEBI: 34781
NIKKAJI: J1.427.879F
